Gluconeogenesis in Mycobacterium tuberculosis (strain ATCC 25177 / H37Ra)

Class: Carbohydrate biosynthesis

Member: Fructose-1,6-bisphosphatase class 2, gene glpX (MRA_1110), UniProt A5U1E6, EC 3.1.3.11
  beta-D-fructose 1,6-bisphosphate + H2O = beta-D-fructose 6-phosphate + phosphate [RHEA:11064]
  Cofactors: Mn(2+)
  Location: Cytoplasm
  Function: Catalyzes the hydrolysis of fructose 1,6-bisphosphate to fructose 6-phosphate.
Member: Phosphoenolpyruvate carboxykinase [GTP], gene pckG (MRA_0219), UniProt A5TYT6, EC 4.1.1.32
  oxaloacetate + GTP = phosphoenolpyruvate + GDP + CO2 [RHEA:10388]
  Cofactors: Mn(2+)
  Location: Cytoplasm
  Evidence for the pathway: by sequence model
Member: Glucose-6-phosphate isomerase, gene pgi (MRA_0953), UniProt A5U0Y6, EC 5.3.1.9
  alpha-D-glucose 6-phosphate = beta-D-fructose 6-phosphate [RHEA:11816]
  Location: Cytoplasm
  Function: Catalyzes the reversible isomerization of glucose-6-phosphate to fructose-6-phosphate.
  Evidence for the pathway: by sequence model
Member: Triosephosphate isomerase, gene tpiA (MRA_1446), UniProt A5U2E0, EC 5.3.1.1
  D-glyceraldehyde 3-phosphate = dihydroxyacetone phosphate [RHEA:18585]
  Location: Cytoplasm
  Evidence for the pathway: by sequence model
